CCDC136: innate immunity interactions
Curated in InnateDB. Organism: Homo sapiens.

AQP1 interacts with CCDC136 (physical association). two hybrid, PMID 25416956
ATP5O interacts with CCDC136 (physical association). two hybrid, PMID 25416956
BARD1 interacts with CCDC136 (physical association). two hybrid, PMID 25416956
BYSL interacts with CCDC136 (physical association). two hybrid, PMID 25416956